CDK13 (cyclin dependent kinase 13)
Homo sapiens, iPTMnet

Substrates (phosphorylation sites) (3):
- EIF4B (eukaryotic translation initiation factor 4B): S422 (SIGNOR); PMID 36882522
- EIF4EBP1 (eukaryotic translation initiation factor 4E binding protein 1): T46 (SIGNOR); PMID 36882522
- POLR2A (RNA polymerase II subunit A): S1616 (SIGNOR); S1623 (SIGNOR); S1644 (SIGNOR); S1651 (SIGNOR); S1665 (SIGNOR); S1672 (SIGNOR); S1693 (SIGNOR); S1714 (SIGNOR); S1721 (SIGNOR); S1735 (SIGNOR); S1763 (SIGNOR); S1784 (SIGNOR); S1861 (SIGNOR); S1868 (SIGNOR); S1875 (SIGNOR); S1878 (SIGNOR); S1882 (SIGNOR); S1889 (SIGNOR); S1896 (SIGNOR); S1910 (SIGNOR); S1917 (SIGNOR); S1924 (SIGNOR); S1931 (SIGNOR); S1941 (SIGNOR); S1948 (SIGNOR); PMID 32917631
